HIBCH (Homo sapiens): relations recorded in KEGG
Pathway Commons derived these pairs by rule from the database's reactions. Any PMIDs belong to those reactions, and may not test the pair.

HIBCH catalyses a step that follows the step catalysed by ACAA1; ACOT12; ACOT4; AWAT2; CHAT; CPT1A; CPT1B; CPT1C; CPT2; DLAT; ELOVL6; GCAT; GNPAT; GNPNAT1; LPCAT3; LPGAT1; MBOAT1; MBOAT7; SOAT1; TAFAZZIN.
HIBCH catalyses a step that precedes the step catalysed by AACS [PMID 8824301, 10843999, 12623130, 13457352]; AASDHPPT; ACAA1 [PMID 6766863, 11330072, 13457352]; AWAT2; CPT1A [PMID 44, 3955080, 7551818, 7977144, 8214594, 8491807 and 31 more]; CPT1B [PMID 44, 3955080, 7551818, 7977144, 8214594, 8491807 and 31 more]; CPT1C [PMID 44, 3955080, 7551818, 7977144, 8214594, 8491807 and 30 more]; CPT2 [PMID 44, 1528846, 3955080, 7551818, 7711730, 7977144 and 32 more]; DLAT [PMID 3174635, 8824301, 9045657, 16049940]; ELOVL6; GCAT [PMID 3536927, 8824301, 10712613]; SOAT1.